Organism: Pseudomonas aeruginosa PAO1
Source: PAMDB

Proteins:
Fructose-1,6-bisphosphatase class 1 (fbp, PA5110); Enolase (eno, PA3635); Phosphoglycerate kinase (pgk, PA0552); Phosphoglucomutase (pgm, PA5131); fructose-1,6-bisphosphate aldolase Fructose-1,6-bisphosphate triosephosphate-lyase (fda, PA0555); Phosphoenolpyruvate synthase (ppsA, PA1770); Triosephosphate isomerase (tpiA, PA4748); Pyruvate kinase I (pykF, PA1498); S-(hydroxymethyl)glutathione dehydrogenase (frmA, PA3629); L-lactate dehydrogenase (lldA, PA2382); Glyceraldehyde-3-phosphate dehydrogenase A (gapA, PA3195); Pyruvate kinase II (pykA, PA4329); Acetate kinase (ackA, PA0836); L-lactate dehydrogenase [cytochrome] (lldD, PA4771); alcohol dehydrogenase (adhA, PA5427); probable glyceraldehyde-3-phosphate dehydrogenase (PA3001); probable aldolase (PA2843); probable aldolase (PA0224); alcohol dehydrogenase (Zn-dependent) (PA2119); probable aldolase 4-hydroxy-2-oxoglutarate aldolase; 2-keto-3-deoxy-6-phosphogluconate aldolase (PA3131); probable glyceraldehyde-3-phosphate dehydrogenase triosephosphate dehydrogenase (PA2323); probable aldolase (PA3430); probable alcohol dehydrogenase (Zn-dependent) (PA4097); probable iron-containing alcohol dehydrogenase (PA1146); probable alcohol dehydrogenase (Zn-dependent) (PA2275); probable iron-containing alcohol dehydrogenase (PA5186); probable iron-containing alcohol dehydrogenase (PA1991); probable alcohol dehydrogenase (Zn-dependent) (PA2188); probable alcohol dehydrogenase (Zn-dependent) (PA2158)

Metabolites:
Hydrogen ion; ATP; ADP; AMP; Water; NADH; NAD+; phosphate; coenzyme A; Ethanol; acetate; formate; acetyl-CoA; Acetaldehyde; pyruvate; (S)-lactate; acetyl phosphate; phosphoenolpyruvate; glycerone phosphate; 3-phospho-D-glycerate; D-glyceraldehyde 3-phosphate; 1,3-bisphospho-D-glycerate; D-fructose 6-phosphate; D-sorbitol 6-phosphate; 2-phospho-D-glycerate; β-D-fructofuranose 6-phosphate; fructose 1,6-bisphosphate

Reactions of these enzymes among the pathway's metabolites:
1. fructose 1,6-bisphosphate <=> glycerone phosphate + D-glyceraldehyde 3-phosphate; enzyme: fructose-1,6-bisphosphate aldolase Fructose-1,6-bisphosphate triosephosphate-lyase (fda), probable aldolase (PA2843), probable aldolase 4-hydroxy-2-oxoglutarate aldolase; 2-keto-3-deoxy-6-phosphogluconate aldolase (PA3131), probable aldolase (PA3430)

Pathway: hexitol fermentation to lactate, formate, ethanol and acetate (P461-PWY)